# Pro-epidermal growth factor (gene EGF, UniProt P01133, HMDBP02438, locus 4q25); also called EGF, Epidermal growth factor, Urogastrone

Organism: Homo sapiens
Location: Membrane; Single-pass type I membrane protein
General function: Involved in calcium ion binding
Specific function: EGF stimulates the growth of various epidermal and epithelial tissues in vivo and in vitro and of some fibroblasts in cell culture. Magnesiotropic hormone that stimulates magnesium reabsorption in the renal distal convoluted tubule via engagement of EGFR and activation of the magnesium channel TRPM6
Domains: EGF_CA (PF07645), EGF (PF00008), Ldl_recept_b (PF00058)

## Associated metabolites
Calcium; Magnesium; Sucralfate (PMID 8578218, 1957124, 1970337); L-alpha-Aminobutyric acid (PMID 17139284, 17016423, 10592235)

## Gene Ontology
Component: membrane; cell part
Function: cation binding; ion binding; calcium ion binding; metal ion binding; binding

## References
PMID 15489334, PMID 17671655, PMID 3491360, PMID 300079, PMID 2789514, PMID 1522591